MNXR160959: Phospholipase A2 (20:5(5Z,8Z,11Z,14Z,17Z)/18:3(6Z,9Z,12Z)) (phosphatidylethanolamine)

Reaction: 1-20:5(5Z,8Z,11Z,14Z,17Z)-2-lysophosphatidylethanolamine (MNXM1091657) + (6Z,9Z,12Z)-octadecatrienoate (MNXM3995) = Phosphatidylethanolamine(20:5(5Z,8Z,11Z,14Z,17Z)/18:3(6Z,9Z,12Z)) (MNXM1093906) + H2O (WATER)
Not balanced or not checked.
Compounds:
- 1-20:5(5Z,8Z,11Z,14Z,17Z)-2-lysophosphatidylethanolamine (MNXM1091657; biggM:1agpe205)
- (6Z,9Z,12Z)-octadecatrienoate (MNXM3995; chebi:32391), C18H29O2, charge -1, SMILES CCCCC/C=C\C/C=C\C/C=C\CCCCC(=O)[O-]
- Phosphatidylethanolamine(20:5(5Z,8Z,11Z,14Z,17Z)/18:3(6Z,9Z,12Z)) (MNXM1093906; biggM:pe205n3183n6)
- H2O (WATER; mnx:WATER), H2O, charge 0, SMILES [H]O[H]

The same reaction in each source database:
- BiGG PLA2PE_EPA_GLNA_c (Phospholipase A2 (20:5(5Z,8Z,11Z,14Z,17Z)/18:3(6Z,9Z,12Z)) (phosphatidylethanolamine)): H+ + Gamma-linolenic acid + 1-20:5(5Z,8Z,11Z,14Z,17Z)-2-lysophosphatidylethanolamine = H2O H2O + Phosphatidylethanolamine(20:5(5Z,8Z,11Z,14Z,17Z)/18:3(6Z,9Z,12Z))
